Candidate Homo sapiens genes, from OCR of the figure and alias matching: ATP8A2, DECR1, SLC16A1, MCAT, MCPH1, BDNF, BDNF-AS

Caption: (A) Schematic diagram illustrating the key metabolic pathways and diet targets.1) Ketone bodies enter neurons via the monocarboxylate transporter (MCT) and are directly metabolized by mitochondria.2) Glucose levels are reduced during the ketogenic diet as ketone bodies become the major fuel in the brain. Reduction of glucose metabolism in BAD mutant mice, or inhibition of glycolysis using 2-deoxyglucose, results in seizure protection [, ].3) Ion pumps maintain ion homeostasis and consume intracellular ATP. Neuronal function is energetically demanding [], which allows for changes in metabolism to modulate neuronal function.4) KATP channels hyperpolarize neurons and may link changes in metabolism to neuronal excitability [, ]. Decreases in cytosolic ATP, possibly via increased pump consumption of ATP, lead to increased KATP channel activity [, ].5) Extracellular adenosine can signal through A1 receptors and G-proteins to activate hyperpolarizing conductances like the KATP channel [, ]. Release of adenine nucleotides through pannexin hemichannels or by exocytosis can modulate extracellular concentrations of adenosine.6) Antioxidant capacity can be increased by shifts of glucose metabolism into the pentose phosphate pathway (PPP). This improves cellular handling of ROS and can act to protect neurons; such neuroprotection may be important for antiepileptogenesis [– 65].7) Gene expression can respond to changes in cellular metabolism, with downstream effects on excitability. 2-deoxyglucose inhibits glycolysis, which results in decreased in BDNF expression []. Other changes in gene expression are likely to occur during the ketogenic diet.(B-D) Hypotheses for how metabolic changes could result in reduced hyperexcitability.B. Reduced Glycolysis – reduced BDNF expression. Reduced glycolysis (for instance, by application of 2-deoxyglucose) leads to a decrease in cytosolic NADH, which in turn represses BDNF expression []. BDNF and its receptor, TrkB, have been implicated in epileptogenesis (ie. in the development of spontaneous seizures after status epilepticus) [, ].C. Increased adenosine – Increased KATP. In conditions of low glucose, extracellular adenosine levels may be elevated via release of adenosine or ATP from neurons through pannexin hemichannels []. Activation of adenosine A1 receptors could then increase KATP channel activity and reduce neuronal excitability.D. Metabolic switch – Increased KATP. A switch from glucose to ketone body metabolism reduces the activity of glycolysis []. The reduced glycolytic production of ATP, combined with pump consumption of ATP during neuronal activity, could lead to reduced ATP levels near the plasma membrane. This in turn would increase KATP channel activity and reduce the excitability of neurons. The metabolic switch can be induced either by increased availability of ketone bodies (supplied by the liver via blood vessels, when on the ketogenic diet) or by mutation of BAD (white outlines) []. Ketone bodies may also be produced from fatty acids by neighboring astrocytes [].
Paper: The ketogenic diet: metabolic influences on brain excitability and epilepsy. Andrew Lutas, et al. Trends Neurosci. ;36(1):32-40. PMC3534786, F3
Pathway figure: The ketogenic diet: metabolic influences on brain excitability and epilepsy
